scxb (ZFIN:ZDB-GENE-090806-1)
Organism: Danio rerio
Type: Gene Ontology causal activity model

Annotated activities:
- scxb acts causally upstream of or within tendon formation [genetic interaction: PMID 31100023]